DRS2 (SGD:S000000024)
GO-CAM causal activity model. Organism: Saccharomyces cerevisiae S288C.

Annotated activities:
- DRS2 acts in endocytic recycling [PMID 24272750]
- DRS2 acts in post-Golgi vesicle-mediated transport [PMID 10601336]
- DRS2 acts in phospholipid translocation [PMID 15249668]
- DRS2 acts in endocytosis [PMID 12631737]
- DRS2 has phosphatidylcholine flippase activity [PMID 16452632]
- DRS2 has phosphatidylethanolamine flippase activity [PMID 16452632]
- DRS2 has phosphatidylserine flippase activity [PMID 16452632]
Other statements:
- DRS2 (located in endoplasmic reticulum) [PMID 26928762]
- DRS2 (located in trans-Golgi network) [PMID 12221123]
- DRS2 (part of Cdc50p-Drs2p complex) [PMID 15090616]